Organism: Colwellia psychrerythraea (strain 34H / ATCC BAA-681) (Vibrio psychroerythus)

Sub-pathway: L-valine from pyruvate
Step 2 of 4: Ketol-acid reductoisomerase (NADP(+)), gene ilvC (CPS_4839), UniProt Q47UP4, EC 1.1.1.86
  (2R)-2,3-dihydroxy-3-methylbutanoate + NADP(+) = (2S)-2-acetolactate + NADPH + H(+) [RHEA:22068]
  (2R,3R)-2,3-dihydroxy-3-methylpentanoate + NADP(+) = (S)-2-ethyl-2-hydroxy-3-oxobutanoate + NADPH + H(+) [RHEA:13493]
  Cofactors: Mg(2+)
  Function: Involved in the biosynthesis of branched-chain amino acids (BCAA). Catalyzes an alkyl-migration followed by a ketol-acid reduction of (S)-2-acetolactate (S2AL) to yield (R)-2,3-dihydroxy-isovalerate. In the isomerase reaction, S2AL is rearranged via a Mg-dependent methyl migration to produce 3-hydroxy-3-methyl-2-ketobutyrate (HMKB). In the reductase reaction, this 2-ketoacid undergoes a metal-dependent reduction by NADPH to yield (R)-2,3-dihydroxy-isovalerate.
  Evidence for the pathway: by sequence model
Step 3 of 4: Dihydroxy-acid dehydratase, gene ilvD (CPS_4846), UniProt Q47UN7, EC 4.2.1.9
  (2R)-2,3-dihydroxy-3-methylbutanoate => 3-methyl-2-oxobutanoate + H2O [RHEA:24809]
  (2R,3R)-2,3-dihydroxy-3-methylpentanoate => (S)-3-methyl-2-oxopentanoate + H2O [RHEA:27694]
  Cofactors: [2Fe-2S] cluster, Mg(2+)
  Function: Functions in the biosynthesis of branched-chain amino acids. Catalyzes the dehydration of (2R,3R)-2,3-dihydroxy-3-methylpentanoate (2,3-dihydroxy-3-methylvalerate) into 2-oxo-3-methylpentanoate (2-oxo-3-methylvalerate) and of (2R)-2,3-dihydroxy-3-methylbutanoate (2,3-dihydroxyisovalerate) into 2-oxo-3-methylbutanoate (2-oxoisovalerate), the penultimate precursor to L-isoleucine and L-valine, respectively.
  Evidence for the pathway: by sequence model

Pathway: L-valine biosynthesis (amino-acid biosynthesis) in Colwellia psychrerythraea (strain 34H / ATCC BAA-681) (Vibrio psychroerythus).
